bmpr2a (ZFIN:ZDB-GENE-070618-1)
Organism: Danio rerio
Type: Gene Ontology causal activity model

Annotated activities:
- bmpr2a acts causally upstream of or within notochord morphogenesis [PMID 18222420]
- bmpr2a acts causally upstream of or within vasculature development [PMID 22898784]
- bmpr2a acts causally upstream of or within sprouting angiogenesis [PMID 25584797]
- bmpr2a acts causally upstream of or within heart jogging [PMID 18222420]
- bmpr2a acts causally upstream of or within BMP signaling pathway [PMID 18222420]
- bmpr2a acts causally upstream of or within determination of left/right symmetry [PMID 18222420]
- bmpr2a acts causally upstream of or within heart looping [PMID 18222420]
- bmpr2a acts causally upstream of or within lymph vessel development [PMID 24608800]
- bmpr2a has transforming growth factor beta receptor activity [PMID 18222420]